Reaction: His-Lys-Val [side 1] = His-Lys-Val [side 2]
Mass and charge balanced. Transport between compartments.
Compounds:
- His-Lys-Val (MNXM744747; chebi:164667), C17H30N6O4, charge 0, SMILES CC(C)[C@H](NC(=O)[C@H](CCCCN)NC(=O)[C@@H](N)CC1=CN=CN1)C(=O)O

The same reaction in each source database:
- BiGG: Histidyl-Lysyl-Valine [model boundary] = Histidyl-Lysyl-Valine [extracellular]

Names: Exchange of HisLysVal

Source identifiers: BiGG EX_hislysval_e
MetaNetX MNXR156837
